Text mining of the figure suggests these Homo sapiens genes: CD44, HGF, NOTCH3, HMMR, POSTN

Caption: EOC metastasizes to the peritoneal tissue, where it binds and invades through mesothelial cells. (A) EOC cells release CD44 which cause MMT of mesothelial cells, giving them a more fibroblast-like function. MMP, released by mesothelial cells, and miRNA-containing exosomes, released by EOC cells, increase mesothelial clearance of cancer cells. (B) EOC spheroids adhere to the mesothelium by the binding of CD44 on EOC cells to HA on mesothelial cells or integrins binding to ECM components. Once adhered, EOC cells undergo mesothelial clearance, either by using myosin-generated force, or in a more passive way by generating cellular senescence. HGF and TGF-β released by EOC cells initiates senescence of mesothelial cells, leading to an increase in passive mesothelial clearance. (C) Fibroblasts differentiate into CAFs by TGF-β released by EOC cells. HGF and TGF-β released by EOC also contributes to the activation of CAFs, by initiating MMT in mesothelial cells. Once activated, CAFs release POSTN and versican which contribute to the migratory and invasive abilities of EOC cells. CAFs also release exosomes containing TGF-β which increase the ability of cancer cells to undergo EMT, contributing to an increased ability to invade. CAFs also release HGF which binds to c-Met on EOC cells, activating the PI3k/AKT pathway leading to an increase in proliferation. IL-8 released by CAFs activates the Notch3 pathway also leading to an increase in EOC cell proliferation. Created with BioRender.com.
Paper: The Transcoelomic Ecosystem and Epithelial Ovarian Cancer Dissemination. Sabrina J. Ritch, et al. Front Endocrinol (Lausanne). 2022;13:886533. PMC9096207, F3
Pathway figure: Transcoelomic Ecosystem and Epithelial Ovarian Cancer Dissemination
